Target-pathway network
Network Pharmacology-Based Study on the Mechanism of Gegen Qinlian Decoction against Colorectal Cancer. Qiaowei Fan, et al. Evid Based Complement Alternat Med. 2020;2020:8897879. PMC7714584, F6

Target-pathway network. Blue V-shaped polygons represent target genes. Yellow parallelograms represent KEGG pathways logoed by its identifier number in KEGG database. Larger the size of the V polygon is, more KEGG pathways the target gene is involved in. Larger the size of the parallelogram is, more number of target genes the KEGG pathway contains. Abbreviation: KEGG, Kyoto Encyclopaedia of Genes and Genomes.

Automatic matches of the figure's words to Homo sapiens gene names (unchecked): MMP1, MMP3, IL1B, MMP9, HSD3B2, PLAU, CXCL11, PTGS2, CXCL10, SPP1, AKR1C3, ABCG2
